Abcg2, Abcb1a, Abcb1b mouse PMID:23454352
Organism: Mus musculus
Type: Gene Ontology causal activity model
Gene products: Abcb1a, Abcb1b, Abcg2

Activities in causal order:
1. activity of Abcg2 [genetic interaction: PMID 23454352]
   is causally upstream of or within step 2 (xenobiotic transport across blood-brain barrier) [genetic interaction: PMID 23454352]
2. xenobiotic transport across blood-brain barrier
   alkyl triphenylphosphonium cations
3. activity of Abcb1a [genetic interaction: PMID 23454352]
   is causally upstream of or within step 4 (xenobiotic transport across blood-brain barrier) [genetic interaction: PMID 23454352]
4. xenobiotic transport across blood-brain barrier
   alkyl triphenylphosphonium cations
5. activity of Abcb1b [genetic interaction: PMID 23454352]
   is causally upstream of or within step 6 (xenobiotic transport across blood-brain barrier) [genetic interaction: PMID 23454352]
6. xenobiotic transport across blood-brain barrier
   alkyl triphenylphosphonium cations
7. activity of Abcg2 [genetic interaction: PMID 23454352]
   is causally upstream of or within step 8 (xenobiotic transport) [genetic interaction: PMID 23454352]
8. xenobiotic transport
   occurs in: liver [PMID 23454352]
   alkyl triphenylphosphonium cations
9. activity of Abcb1a [genetic interaction: PMID 23454352]
   is causally upstream of or within step 10 (xenobiotic transport) [genetic interaction: PMID 23454352]
10. xenobiotic transport
   occurs in: liver [PMID 23454352]
   alkyl triphenylphosphonium cations
11. activity of Abcb1b [genetic interaction: PMID 23454352]
   is causally upstream of or within step 12 (xenobiotic transport) [genetic interaction: PMID 23454352]
12. xenobiotic transport
   occurs in: liver [PMID 23454352]
   alkyl triphenylphosphonium cations